# uncharacterized protein
KEGG ortholog K07069

[Functional classification]
KEGG Orthology (KO) > Not Included in Pathway or Brite > Poorly characterized > Function unknown

[Genes in model organisms]
Bacillus subtilis subsp. subtilis 168: ypzJ

[Cross-references]
COG: COG3478
